ANTAGONISM OF TYPE I INTERFERON BY FLAVIVIRUSES
ANTAGONISM OF TYPE I INTERFERON BY FLAVIVIRUSES. Lisa Miorin, et al. Biochem Biophys Res Commun. ;492(4):587-596. PMC5626595, Figure 2

Mammalian cells sense flavivirus infection mainly via cytoplasmic PRRs such as the RLRs and the DNA sensor cGAS, which in turn activate their adaptor proteins MAVS and STING, respectively. This event initiates downstream signaling cascades ultimately leading to type I IFN (IFN-I) production (A). Once secreted, IFN-I binds to the IFN-I receptor (IFNAR1/IFNAR2) in an autocrine and paracrine manner, and activates the JAK/STAT signaling pathway to trigger an antiviral state (B). Flaviviruses have evolved multiple mechanisms to counteract IFN-I-dependent signaling. JEV NS5 blocks TYK2 phosphorylation. The NS5 proteins of DENV and ZIKV bind to STAT2 and trigger STAT2 proteasomal-degradation. YFV NS5 binds STAT2 upon IFN-I stimulation and TRIM23-dependent ubiquitination. Ubiquitinated YFV NS5 then inhibits ISGF3-driven transcription. SPOV NS5 prevents ISGs transcription in the nucleus trough an uncharacterized mechanism. TBEV and WNV interfere with maturation of the IFNAR1 receptor subunit through the activity of their NS5 proteins. The NS4B proteins of DENV, YFV, and WNV block STAT1 phosphorylation.

Candidate Homo sapiens genes, from OCR of the figure and alias matching: IFNAR1, IFNAR2, UBR4, STAT1, STAT2, TRIM23, CGAS, MAVS, PEPD, ISG15, MX1, IRF9, IRF3, IRF7
